Regulon: LexA regulon
Organism: Desulfovibrio desulfuricans G20
Source: RegPrecise 3
Regulator type: Transcription factor
Regulation mode: repressor
Size: 15 genes in 4 operons
Method: comparative genomics reconstruction; positions are relative to the first gene's start codon
Biological process: SOS response
Effector: DNA damage
Regulator family: LexA
Regulator locus tag: Dde_0893, Dde_1932
Regulog: LexA - Desulfovibrionales

Regulated operons:
- Dde_0894-Dde_0895-cisA-Dde_0897. Site: ACCTTATATCCATCAGGT at -155 (score 6.2). Genes: Dde_0894: Hypothetical protein; Dde_0895: Hypothetical protein; cisA (Dde_0896): Predicted recombinase, DNA invertase; Dde_0897: Bacterial regulatory protein, LacI family.
- Dde_0894-Dde_0895-cisA-Dde_0897. Site: ACCTGATGCATATCAGGT at -238 (score 6.4). Genes: Dde_0894 (Dde_1933): Hypothetical protein; Dde_0895 (Dde_1934): Hypothetical protein; cisA (Dde_1935): Predicted recombinase, DNA invertase; Dde_0897 (Dde_1936): Bacterial regulatory protein, LacI family.
- lexA-Dde_0892-Dde_0891-Dde_0890. Site: ACCTGATGGATATAAGGT at -82 (score 6.2). Genes: lexA (Dde_0893): SOS-response repressor and protease LexA (EC 3.4.21.88); Dde_0892: Conserved hypothetical protein; Dde_0891: Conserved hypothetical protein; Dde_0890: Hypothetical protein.
- lexA-Dde_0892-Dde_0891. Site: ACCTGATATGCATCAGGT at -81 (score 6.4). Genes: lexA (Dde_1932): SOS-response repressor and protease LexA (EC 3.4.21.88); Dde_0892 (Dde_1931): Conserved hypothetical protein; Dde_0891 (Dde_1930): Conserved hypothetical protein.
